Pathway figure: Known mechanisms and signaling pathways involved in histone deacetylase inhibitor-activated induction or suppression of autophagy
Paper: p53 at the Crossroads between Different Types of HDAC Inhibitor-Mediated Cancer Cell Death. Maria Mrakovcic, et al. Int J Mol Sci. 2019 May;20(10):2415. PMC6567317, F2
Automatic matches of the figure's words to Homo sapiens gene names (unchecked): MTOR, MDM2, ATG7, CASP9

Caption: Known mechanisms and signaling pathways involved in histone deacetylase inhibitor-activated induction or suppression of autophagy. In most cases mTOR inhibition representing the canonical pathway, ROS accumulation, NF-κB hyperacetylation, p21 upregulation, or the involvement of p53 signaling is observed.
